PRPF6 (Homo sapiens): relations recorded in Comparative Toxicogenomics Database

PRPF6 is affected by 1-chloro-2,4-dinitrobenzene; 17beta-estradiol [PMID 19167446]; Cuprizon [PMID 34122009]; FR900359 [PMID 37730182]; Lactic Acid [PMID 30851411]; N(alpha)-methyl-L-tryptophan [PMID 31054353]; Resveratrol [PMID 23557933]; Selenium [PMID 19244175]; T-2 toxin [PMID 34581912]; Tanshinone I [PMID 15849732]; Vitamin E [PMID 19244175]; benzatropine [PMID 34122009]; bisphenol A [PMID 37567409]; bortezomib [PMID 20977926]; cadmium atom [PMID 35301059]; caffeine [PMID 35688186]; cannabidiol [PMID 34122009]; clozapine [PMID 34122009]; coumarin [PMID 35688186]; cyclosporin A [PMID 27989131]; disodium selenite [PMID 18175754]; geldanamycin [PMID 26705709]; ivermectin [PMID 32959892]; methotrexate [PMID 24449571]; perfluorononanoic acid [PMID 25812627].
PRPF6 is affected by perfluorooctane-1-sulfonic acid [PMID 25812627]; perfluorooctanoic acid [PMID 25812627]; ribonucleotide; thimerosal [PMID 27188386]; valproic acid [PMID 29154799]; vorinostat [PMID 27188386].